Oxidative phosphorylation in Ephedra major (Joint-fir) (Ephedra nebrodensis)

Class: Energy metabolism

Member: Cytochrome c oxidase subunit 1, gene COX1, UniProt Q33439, EC 7.1.1.9
  4 Fe(II)-[cytochrome c] + O2 + 8 H(+)(in) => 4 Fe(III)-[cytochrome c] + 2 H2O + 4 H(+)(out) [RHEA:11436]
  Cofactors: heme, Cu cation
  Location: Mitochondrion inner membrane; Multi-pass membrane protein
  Evidence for the pathway: by similarity
